Text mining of the figure suggests these Homo sapiens genes: MTRR, PAQR7, MSX2, POMC, MTR, DECR1

Caption: Summary of well-characterized MSH-dependent reactions where MSH is either a substrate or cofactor. MSH is the redox buffer for Actinobacteria, is oxidized by cellular oxidants, [O], and is maintained in a highly reduced status by MSH disulfide reductase (Mtr). Formaldehyde (HCOOH) and MSNO are converted to formate and MSH sulfinamide (MSONH2), respectively, by the alcohol dehydrogenase (AdhE2)/MSNO reductase (MscR). Thiol-reactive drugs form MSR that are cleaved by MSH S-conjugate amidase (Mca) to produce the N-acetyl-CyS-conjugate (AcCySR), which is excreted. The pseudodisaccharide GlcN-Ins is retained in the cell and reenters the MSH biosynthesis pathway. Another important function of Mca is the degradation of MSH to provide cysteine (from acetylcysteine [AcCys]) and GlcN-Ins as needed for other metabolic pathways. MSH is also required for the metabolism of 3-hydroxybenzoate; the MSH-dependent step is the isomerization of maleyl-pyruvate to fumaryl-pyruvate by maleylpyruvate isomerase (see Fig. for more details).
Paper: Biosynthesis and Functions of Mycothiol, the Unique Protective Thiol of Actinobacteria. Gerald L. Newton, et al. Microbiol Mol Biol Rev. 2008 Sep;72(3):471-494. PMC2546866, F8
Pathway figure: Summary of well-characterized MSH-dependent reactions where MSH is either a substrate or cofactor
